Causal activity model. Organism: Homo sapiens.

1. palmitoyltransferase activity, enabled by ZDHHC3 [direct assay: PMID 27613864]
   PRCD => PRCD [PMID 27613864]
   occurs in: Golgi apparatus [PMID 27613864]
   part of: protein palmitoylation (part of protein localization to photoreceptor outer segment; occurs in retina; output PRCD) [PMID 27613864]

2. protein localization to photoreceptor outer segment
   occurs in: photoreceptor cell (part of retina) [PMID 27613864]
   transports or maintains localisation of: PRCD [PMID 27613864]
   is causally upstream of step 3 (PRCD activity) [mutant phenotype: PMID 27613864]

3. activity of PRCD [author statement supported by traceable reference: PMID 27613864]
   occurs in: photoreceptor outer segment layer (part of photoreceptor cell (part of retina)) [PMID 27613864]
   part of: detection of light stimulus involved in visual perception (occurs in photoreceptor cell (part of retina)) [PMID 27613864]

Gene products: PRCD, ZDHHC3

Model: PRCD-human-retinitis pigmentosa